Caption: Metabolic determinants of cell fitness in competition.A. Protein synthesis capacity. Winner cells display increased protein synthesis rates compared to loser cells. This may be due to increased Myc expression or higher mTOR pathway activity in winner cells, or to ribosomal protein mutations in loser cells.B. Glycolytic Flux. Winner cells display increased glycolytic flux relative to loser cells. This may be driven by transcriptional regulation of metabolic genes by transcription factors such as Myc and p53. Glucose availability in the microenvironment may also affect glycolysis, with winner cells displaying increased uptake of glucose.C. Mitochondria Function. Loser cells may display impaired mitochondria function, resulting in decreased mitochondrial membrane potential (MMP), ATP production and mitophagy. Reactive oxygen species (ROS) production may also be elevated in loser cells with impaired mitochondrial function.
Paper: Transcriptional versus metabolic control of cell fitness during cell competition. Katerina Lawlor, et al. Semin Cancer Biol. 2020 Jun;63:36-43. PMC7221347, F2
Pathway figure: Metabolic determinants of cell fitness in competition.A
